Novobiocin Predicted Metabolism Pathway (PW176424)

Organism: Homo sapiens
Category: Metabolic

Summary
Metabolites of Novobiocin are predicted with biotransformer.

Proteins
Cytochrome P450 3A4 (CYP3A4, P08684)

Compounds and other labels in the diagram
Liver; Novobiocin

References
PMID 35536252